# Gildeuretinol (USAN)
KEGG drug D12713

Properties:
  Formula: C20H30O
  Exact mass: 289.2485
  Mol weight: 286.45

Efficacy:
  Vitamin A dimerization inhibitor

Comment:
  Treatment of Stargardt Disease, inherited retinal dystrophies, and age-related macular degeneration, including geographic atrophy
  Chemical structure group: DG03276

Cross-references:
  PubChem: 497621126
